Lipoprotein biosynthesis (diacylglyceryl transfer) in Klebsiella pneumoniae subsp. pneumoniae (strain ATCC 700721 / MGH 78578)

Class: Protein modification

Member: Phosphatidylglycerol--prolipoprotein diacylglyceryl transferase, gene lgt (KPN78578_31740), UniProt A6TDG4, EC 2.5.1.145
  L-cysteinyl-[prolipoprotein] + a 1,2-diacyl-sn-glycero-3-phospho-(1'-sn-glycerol) = an S-1,2-diacyl-sn-glyceryl-L-cysteinyl-[prolipoprotein] + sn-glycerol 1-phosphate + H(+) [RHEA:56712]
  Location: Cell inner membrane; Multi-pass membrane protein
  Function: Catalyzes the transfer of the diacylglyceryl group from phosphatidylglycerol to the sulfhydryl group of the N-terminal cysteine of a prolipoprotein, the first step in the formation of mature lipoproteins.
  Evidence for the pathway: by sequence model
